Relations of Homo sapiens TPRG1L in Comparative Toxicogenomics Database, through Pathway Commons

TPRG1L is affected by (-)-demecolcine [PMID 23649840]; N(alpha)-methyl-L-tryptophan [PMID 31054353]; Resveratrol [PMID 19167446, 23557933]; Vincristine [PMID 23649840]; aristolochic acid A [PMID 33212167]; atrazine [PMID 22378314]; benzo[a]pyrene [PMID 27901495]; coumestrol [PMID 19167446]; diazinon [PMID 22964155]; diethylstilbestrol [PMID 36621641]; formaldehyde [PMID 23649840]; ivermectin [PMID 32959892]; lead(0) [PMID 28903495]; leflunomide [PMID 28988120]; silicon dioxide [PMID 25895662]; tunicamycin [PMID 29453283]; valproic acid [PMID 23179753, 28001369, 29154799].